Ortholog: double-stranded RNA-binding protein Staufen
KEGG ortholog K17597
Symbol: STAU

Functional classification
* KEGG Orthology (KO) > Brite Hierarchies > Protein families: metabolism > Protein phosphatases and associated proteins
* KEGG Orthology (KO) > Brite Hierarchies > Protein families: genetic information processing > Messenger RNA biogenesis
* Protein phosphatases and associated proteins > Protein serine/threonine phosphatases > Phosphoprotein phosphatases (PPPs) > Protein phosphatase-1 > PP1-interacting proteins (PIPs)
* Messenger RNA biogenesis > Eukaryotic type > mRNA surveillance and transport factors > Factors involved in mRNA localization > Trans-acting binding proteins
* Messenger RNA biogenesis > Eukaryotic type > mRNA surveillance and transport factors > mRNA cycle factors > Stress granule specific factors

Genes in model organisms
* Homo sapiens (human): STAU2, STAU1
* Mus musculus (house mouse): Stau1, Stau2
* Drosophila melanogaster (fruit fly): stau
* Caenorhabditis elegans (nematode): stau-1
* Rattus norvegicus (rat): Stau2, Stau1
* Danio rerio (zebrafish): stau1, stau2

References
* Weidensdorfer D et al. Control of c-myc mRNA stability by IGF2BP1-associated cytoplasmic RNPs. RNA 15:104-15 (2009) doi:10.1261/rna.1175909
* Ramos A et al. RNA recognition by a Staufen double-stranded RNA-binding domain. EMBO J 19:997-1009 (2000) doi:10.1093/emboj/19.5.997
